Acrylamide (cpd01150) in ModelSEED biochemistry

formula C3H5NO, charge 0, mass 71.0; SMILES C=CC(N)=O; InChIKey HRPVXLWXLXDGHG-UHFFFAOYSA-N

Synonyms: 2-Propenamide; Akrylamid; ethylenecarboxamide; prop-2-enamide

KEGG C01659; MetaCyc ACRYLAMIDE; ChEBI 28619; BiGG aa

Formed in:
- Acrylamide [outside] <=> Acrylamide [inside] (rxn10941)
Consumed in:
- Acrylamide => H2O + Vinyl cyanide (rxn03680, EC 4.2.1.84)
- H2O + Acrylamide => NH3 + Acrylate (rxn03839, EC 3.5.1.4)